mmu-let-7f-5p
Mus musculus, miRTarBase

Content: experimentally tested microRNA to target interactions; genes are those of the organism named

Repressed targets with strong evidence (1):
- Rbfox2 (RNA binding protein, fox-1 homolog (C. elegans) 2): Luciferase reporter assay, Western blotting, qRT-PCR (site GAGAAUACUUUUUUAUACCUCA); PMID 36674797

Weak evidence from HITS-CLIP, PMID 21258322 (9):
- Apc2 (APC regulator of WNT signaling pathway 2)
- Gnl3l (guanine nucleotide binding protein nucleolar 3 like)
- Zfp444 (zinc finger protein 444)
- Ifnar1 (interferon (alpha and beta) receptor 1)
- Atp2b2 (ATPase, Ca++ transporting, plasma membrane 2)
- Armc2 (armadillo repeat containing 2)
- Cts8 (cathepsin 8)
- Tnfrsf26 (tumor necrosis factor receptor superfamily, member 26)
- Nup214 (nucleoporin 214)

Weak evidence from HITS-CLIP, PMID 23142080 (1):
- Meis2 (Meis homeobox 2)

Weak evidence from HITS-CLIP, PMID 23597149 (3):
- Nf2 (neurofibromin 2)
- Mup17 (major urinary protein 17)
- Mup11 (major urinary protein 11)

Weak evidence from HITS-CLIP, PMID 25083871 (3):
Fbxl14 Lins1 Msi2
